Possible Homo sapiens genes, matched automatically to the figure's text: MAPK14, MAPK13, MAPK12, MAPK10, MAPK8, MAPK1, MAPK9, MAPK11, MAPK3, NFKB1

Caption: The host phosphorylation system is targeted during different stages of L. pneumophila encounter with host cells. (A) The initial contact and subsequent uptake into the host cell is thought to be dependent on PI3Ks and respective downstream signaling in macrophages (Tachado et al., ; Charpentier et al., ). (B) Alterations in PI levels at the vacuole contribute to differential protein recruitment and could interfere with endocytic trafficking to vacuole (Weber et al., , ; Ragaz et al., ; Brombacher et al., ). (C) After contact with cells of higher eukaryotes, the NF-κB pathway is activated, which alters cytokine production, host cell survival, and intracellular replication of L. pneumophila (Losick and Isberg, ; Abu-Zant et al., ; Shin et al., ; Bartfeld et al., ; Fontana et al., ). (D) The MAPK signaling pathway is also modulated during infection and proper regulation is necessary for L. pneumophila replication in amebae and cytokine production in macrophages (Welsh et al., ; Losick and Isberg, ; Shin et al., ; Li et al., ).
Paper: Control of Host Cell Phosphorylation by Legionella Pneumophila. Eva Haenssler, et al. Front Microbiol. 2011;2:64. PMC3128975, F1
Pathway figure: Host phosphorylation system is targeted during different stages of L
